Pathway figure: Several signaling pathways regulated by circRNAs in osteoporosis
Paper: Circular RNAs in osteoporosis: expression, functions and roles. Yinzhou Luo, et al. Cell Death Discov. 2021;7:231. PMC8418611, F4
Candidate Homo sapiens genes, from OCR of the figure and alias matching: CTNNB1, LRP6, LRP5, APC, GSK3B, RUNX2, SMURF1, SMAD4, TRADD, TRAF2, DAXX, SMAD2, SMAD3, SMURF2, SMAD7, SMAD6, SMAD1, BMP2

Caption: CircRNAs regulate osteoporosis through several classic signal pathways like the Wnt/β‐catenin signaling pathway, MAPK signaling pathway, and BMP signaling pathway.
